Regulon: FdsR regulon
Species: Burkholderia vietnamiensis G4
Database: RegPrecise 3
Biological process: Formate oxydation
Effector: Formate
Regulator family: ModE
Regulator locus tag: Bcep1808_0955
Regulog: FdsR - Burkholderia
Regulator type: Transcription factor
Regulation mode: repressor (activator)
Size: 5 genes in 2 operons
Method: comparative genomics reconstruction; positions are relative to the first gene's start codon

Regulated operons:
- fdsG-fdsB-fdsA-fdsD. Sites: TTATGTACTCCGATTTCCTAT at -131 (score 5.7); ATATGAATTACCGGCACATAT at -44 (score 4.7). Genes: fdsG (Bcep1808_0954): NAD-dependent formate dehydrogenase (EC 1.2.1.2), gamma subunit; fdsB (Bcep1808_0953): NAD-dependent formate dehydrogenase (EC 1.2.1.2), beta subunit; fdsA (Bcep1808_0952): NAD-dependent formate dehydrogenase (EC 1.2.1.2), alpha subunit; fdsD (Bcep1808_0951): NAD-dependent formate dehydrogenase (EC 1.2.1.2), delta subunit.
- fdsR. Sites: ATATGTGCCGGTAATTCATAT at -108 (score 4.7); ATAGGAAATCGGAGTACATAA at -21 (score 5.7). Genes: fdsR (Bcep1808_0955): Formate dehydrogenase transcriptional regulator FdsR, ModE family.
